Cd2+
Type: inorganic

Targets:
- ASIC2 [ASIC2] (channel blocker, non-selective; pIC50 3.0; human; Partial inhibition; PMID 17443775)
- Cav1.1 [Cacna1s] (channel blocker, antagonist; pIC50 4.3; rat; PMID 2458429)
- Cav1.2 (channel blocker; pIC50 5.7-6.0; rabbit; PMID 9176282)
- Cav1.3 (channel blocker, antagonist; PMID 11435619)
- Cav2.1 (channel blocker; pIC50 6.0-6.3; rabbit)
- Cav2.3 [CACNA1E] (channel blocker, antagonist; pIC50 6.1; human; PMID 8071363)
- CatSper1 [Catsper1] (channel blocker, inhibition, non-selective; pIC50 3.7; mouse; PMID 16467839)
- CatSper2 [Catsper2] (channel blocker, inhibition, non-selective; pIC50 3.7; mouse; PMID 21642646)
- CatSper3 [Catsper3] (channel blocker, antagonist, non-selective; pIC50 3.7; mouse; PMID 16467839)
- CatSper4 [Catsper4] (channel blocker, antagonist, non-selective; pIC50 3.7; mouse; PMID 16467839)
- ClC-1 [CLCN1] (channel blocker, non-selective; human)
- ClC-2 [CLCN2] (channel blocker, non-selective; human)
- ClC-4 [CLCN4] (channel blocker, non-selective; pIC50 4.2; human; PMID 18658230)
- Hv1 [HVCN1] (channel blocker, non-selective; pIC50 5.0; human)
- Kv12.1 [Kcnh8] (gating inhibitor; mouse; PMID 19580749)
- NALCN [NALCN] (channel blocker, non-selective; pIC50 3.8; human)
- Nav1.7 [SCN9A] (channel blocker, pore blocker; pIC50 3.0; human; PMID 7720699)
- TPC1 [TPCN1] (channel blocker, inhibition; pIC50 3.7; human; PMID 24776928)
- TRPA1 [TRPA1] (activator, activation, selective; pEC50 5.8; human; PMID 19416844, 23448290)
- TRPA1 [Trpa1] (activator, activation, selective; pEC50 5.7; mouse; PMID 19416844, 23448290)
- TRPC6 [Trpc6] (channel blocker, antagonist, non-selective; pIC50 3.6; mouse; PMID 11179201)
- TRPP1 [PKD2] (channel blocker; human; PMID 16396967)
- TRPV6 [TRPV6] (channel blocker, non-selective; human)